EC 2.7.4.12: T2-induced deoxynucleotide kinase (BRENDA)
Reaction: ATP + dGMP (or dTMP) = ADP + dGDP (or dTDP)
Class: Transferases > Transferring phosphorus-containing groups > Phosphotransferases with a phosphate group as acceptor
Synonyms: deoxynucleotide kinase, kinase, deoxynucleotide (phosphorylating, T2-induced)
KEGG pathways: Purine metabolism; Pyrimidine metabolism; Thiamine metabolism
MetaCyc pathways: purine deoxyribonucleosides salvage; pyrimidine deoxyribonucleotide phosphorylation; pyrimidine deoxyribonucleotides biosynthesis from CTP; pyrimidine deoxyribonucleotides de novo biosynthesis I; pyrimidine deoxyribonucleotides de novo biosynthesis II; pyrimidine deoxyribonucleotides de novo biosynthesis III; pyrimidine deoxyribonucleotides de novo biosynthesis IV; superpathway of pyrimidine deoxyribonucleotides de novo biosynthesis (E. coli); thiamine diphosphate biosynthesis I (E. coli); thiamine diphosphate biosynthesis II (Bacillus); thiamine diphosphate salvage I; thiamine diphosphate salvage II
BRENDA pathways: pyrimidine metabolism; vitamin B1 metabolism

Bello, L.J.; Bessman, M.J. The enzymology of virus-infected bacteria, IV. Purification and properties of the deoxynucleotide kinase induced by bacteriophage T2 (1963), J. Biol. Chem., 238, 1777-1787.
Organisms: Escherichia coli
Protein: infected with bacteriophage T2
Natural substrates and products: ATP + dGMP <=> ADP + dGDP (or dTMP)
Substrates and products: ATP + 5-hydroxymethyl-dCMP <=> ADP + 5-hydroxymethyl-dCDP (phosphorylation at about half the rate of dGMP or dTMP); ATP + dGMP <=> ADP + dGDP (as good as dTMP); ATP + dTMP <=> ADP + dTDP (as good as dGMP); dATP + dGMP <=> dADP + dGDP (phosphorylation at about 80-90% the rate of ATP); dATP + dTMP <=> dADP + dTDP (phosphorylation at about 80-90% the rate of ATP); poor substrates are dUMP or 5-methyl-dCMP, no donor substrates are GTP, CTP, dGTP, dCTP, or dTTP, no acceptor substrates are dCMP, dAMP, GMP, or UMP
Metals and ions: Ca2+ (requirement, about 60% as effective as Mn2+, dGMP as substrate); Mg2+ (requirement, about 90% as effective as Mn2+, dGMP as substrate); Mn2+ (requirement, dGMP as substrate)
Inhibitors (-): 5-hydroxymethyl-dCMP (dGMP or dTMP as substrate); dGMP (dTMP or 5-hydroxymethyl-dCMP as substrate); dTMP (dGMP or 5-hydroxymethyl-dCMP as substrate); tryptic digestion inactivates
Ki: 0.04 mM for 5-hydroxymethyl-dCMP (pH 7.4, 37°C, dTMP is substrate); 0.044 mM for 5-hydroxymethyl-dCMP (pH 7.4, 37°C, dGMP is substrate); 0.064 mM for dGMP (pH 7.4, 37°C, dTMP is substrate); 0.25 mM for dTMP (pH 7.4, 37°C, 5-hydroxymethyl-dCMP is substrate); 0.314 mM for dTMP (pH 7.4, 37°C, dGMP is substrate); 1.28 mM for dGMP (pH 7.4, 37°C, 5-hydroxymethyl-dCMP is substrate)
KM: 0.056 mM for 5-hydroxymethyl-dCMP (pH 7.4, 37°C); 0.085 mM for dGMP (pH 7.4, 37°C); 0.278-0.313 mM for dTMP (pH 7.4, 37°C); 0.82 mM for ATP (pH 7.4, 37°C, with dTMP); 1.25 mM for ATP (pH 7.4, 37°C, with dGMP); 5 mM for ATP (pH 7.4, 37°C, with 5-hydroxymethyl-dCMP)
Specific activity: 24.16 µmol/min/mg
pH optimum: 8 (dTMP or dGMP); 8.6 (5-hydroxymethyl-dCMP)
pH range: 7-9.3 (pH 7: about 75% of maximal activity of 5-hydroxymethyl-dCMP, 84% of maximal activity dTMP or 87% of maximal activity of dGMP, pH 9.3: about 79% of maximal activity of dTMP, 83% of maximal activity of dGMP or 90% of maximal activity of 5-hydroxymethyl-dCMP)
Temperature optimum: 37 °C (assay at)
pH stability: 4 (3 min, about 60% loss of activity at 37°C); 4.4 (37°C, 3 min, about 30% loss of activity, and about 45% loss of activity within 6 min); 4.7 (15 min, about 20% loss of activity at 37°C); 5.4 (15 min stable at 37°C)
Storage: -10°C, crude preparation, at least a year; 4°C, partially purified preparation, at least 2 months; at -10°C to 4°C, 1 mM EDTA, up to 20% loss of activity within 6 months
Purification: infected with bacteriophage T2